3-ketolithocholic acid
Gallus gallus, Comparative Toxicogenomics Database, MeSH C455860

3-ketolithocholic acid results in increased activity of protein:
- VDR (PMID 21291553)
